MNXR185762: reaction in the MetaNetX namespace

Reaction: prochaetoglobosin I (MNXM1100645) + diphosphate (MNXM11) + NADP(+) (MNXM5) + AMP (MNXM728294) + ACP (MNXM740696) + H2O (WATER) = an 8,10,16-trimethyl-3-oxooctadeca-4,8,12,14,16-pentaenoyl-[acp] (MNXM147882) + ATP (MNXM3) + NADPH (MNXM738702) + L-tryptophan (MNXM741553)
Not balanced or not checked.

The same reaction in each source database:
- ModelSEED rxn44498: ATP + NADPH + L-Tryptophan + CPD-17434 = H2O + NADP + PPi + AMP + ACP + prochaetoglobosin I
